Organism: Bacillus subtilis (strain 168)

Sub-pathway: CO(2) and NH(3) from urea (urease route)
Step 1 of 1: Urease subunit gamma, gene ureA (BSU36660), UniProt P75030, EC 3.5.1.5
  urea + 2 H2O + H(+) = hydrogencarbonate + 2 NH4(+) [RHEA:20557] PMID:16199586, PMID:9150240
  Location: Cytoplasm
  Evidence for the pathway: by sequence model
Step 1 of 1: Urease subunit beta, gene ureB (BSU36650), UniProt P71035, EC 3.5.1.5
  urea + 2 H2O + H(+) = hydrogencarbonate + 2 NH4(+) [RHEA:20557] PMID:16199586, PMID:9150240
  Location: Cytoplasm
  Evidence for the pathway: by sequence model
Step 1 of 1: Urease subunit alpha, gene ureC (BSU36640), UniProt P77837, EC 3.5.1.5
  urea + 2 H2O + H(+) = hydrogencarbonate + 2 NH4(+) [RHEA:20557] PMID:16199586, PMID:9150240
  Cofactors: Ni cation
  Location: Cytoplasm
  Evidence for the pathway: by sequence model

Pathway: urea degradation (nitrogen metabolism) in Bacillus subtilis (strain 168).
